Major RAS family numbers
Targeting ERK, an Achilles' Heel of the MAPK pathway, in cancer therapy. Feifei Liu, et al. Acta Pharm Sin B. 2018 Jul;8(4):552-562. PMC6089851, F1

The major RAS family numbers. The RAS GTPase superfamily is composed of five main families, RAS, RHO, RAN, RAB and ARF. The Ras family itself is further divided into 6 subfamilies, RAS, RAL, RAP, RAD, RHEB and RIT.

Text mining of the figure suggests these Homo sapiens genes: RHO, RAN, RHOBTB1, ARF1, ARF3, ARF4, RHOBTB2, RHOBTB3, ARF6, ARL1, RHOF, RHOG, ARL2, ARL3, RHOH, RHOJ, RHOQ, ARL6, RHOU, RHOV, RND1, ARL9, RND2, RND3, RAC1, RAC2, RAC3, CDC42, ARL11, ARL13B, ARL14, ARL16, ARL15, TRIM23, ARL4D, ARFRP1, RHEB, ERAS, RAP1A, GEM, RIT2, MRAS, RRAS, RAP2A, RAP2B, REM1, RHEBL1, RRAS2, DIRAS1, DIRAS2, RAP2C, NKIRAS1, NKIRAS2, DIRAS3, REM2, RASD1, RASD2, RASL10A, RASL11A, RASL11B, RASL10B, RERG, RASL12, ARF5, ARL5C
